Purine metabolism in Arabidopsis thaliana (Mouse-ear cress)

Class: Purine metabolism

Member: Thymidine kinase a, gene TK1A (At3g07800), UniProt Q9S750, EC 2.7.1.21
  thymidine + ATP = dTMP + ADP + H(+) [RHEA:19129] PMID:22897443, PMID:23351158
  Location: Cytoplasm
  Evidence for the pathway: experimental (PMID:22897443)
Member: Thymidine kinase b, gene TK1B (At5g23070), UniProt F4KBF5, EC 2.7.1.21
  thymidine + ATP = dTMP + ADP + H(+) [RHEA:19129] PMID:22897443, PMID:23351158
  Location: Cytoplasm
  Evidence for the pathway: experimental (PMID:22897443)
